Reaction: NAD+ + Methanol <-> Formaldehyde + NADH (SABIO-RK)

Rattus norvegicus: alcohol dehydrogenase (EC 1.1.1.1).
  - NAD+ + Methanol => Formaldehyde + NADH; rate law Michaelis-Menten; pH 10, 25 °C; kcat 0.2 s^-1, Km(Methanol) 0.38 M, kcat/Km(Methanol) 0.5 M^-1 s^-1